MNXR162527: 3 hydroxyacyl Coa dehydratase 3R 3 hydroxyhexanoyl CoA

Reaction: (2E)-hexenoyl-CoA + H2O = (R)-Hydroxyhexanoyl-CoA
Not balanced or not checked.
Compounds:
- (2E)-hexenoyl-CoA (MNXM1104717; chebi:62077), C27H40N7O17P3S, charge -4, SMILES CCC/C=C/C(=O)SCCNC(=O)CCNC(=O)[C@H](O)C(C)(C)COP(=O)([O-])OP(=O)([O-])OC[C@H]1O[C@@H](N2C=NC3=C2N=CN=C3N)[C@H](O)[C@@H]1OP(=O)([O-])[O-]
- H2O (WATER; mnx:WATER), H2O, charge 0, SMILES [H]O[H]
- (R)-Hydroxyhexanoyl-CoA (MNXM4929; biggM:R_3hhcoa)

The same reaction in each source database:
- BiGG RECOAH2 (3 hydroxyacyl Coa dehydratase 3R 3 hydroxyhexanoyl CoA): H2O H2O + Trans-Hex-2-enoyl-CoA = (R)-Hydroxyhexanoyl-CoA
